Organism: Escherichia coli
Category: Metabolite Pathway / Drug Action

## Summary
Cefepime iis a fourth-generation cephalosporin antibiotic used in the treatment of infections caused by susceptible bacteria, such as pneumonia, urinary tract infections, and skin infections. It is active against Gram-negative bacteria such as Enterobacter spp., Escherichia coli, Klebsiella pneumoniae, Proteus mirabilis and Pseudomonas aeruginosa, and Gram-positive bacteria such as Staphylococcus aureus (methicillin-susceptible isolates only), Streptococcus pneumoniae, Streptococcus pyogenes and Viridans group streptococci. Cefepime exhibits an anti-bacterial mechanism of action. It works by binding to and inhibiting bacterial penicillin-binding proteins (PBPs). Upon binding to PBPs, ertapenem inhibits bacterial cell wall synthesis by interfering with the lengthening and strengthening of the peptidoglycan portion of the cell wall, thereby inhibiting cell wall synthesis.

## Proteins
Penicillin-binding protein 1A (mrcA, P02918)

## Compounds and other labels in the diagram
Cefepime; D-Alanine; D-Aspartic acid; Penicillin; Peptide

## References
PMID 29126136, PMID 32119447, PMID 3882429, PMID 9278503, PMID 16738553

Pathway: Cefepime Action Pathway (SMP0175256)